Participants:
- 15-methylhexadecasphinganine [15-methylhexadecasphinganine(1+)]: CHEBI:70829; formula C17H38NO2, charge 1; SMILES CC(C)CCCCCCCCCCC[C@@H](O)[C@@H]([NH3+])CO
- a fatty acyl-CoA [fatty acyl-CoA(4−)]: CHEBI:77636; formula C22H31N7O17P3SR, charge -4; SMILES *C(=O)SCCNC(=O)CCNC(=O)[C@H](O)C(C)(C)COP(=O)([O-])OP(=O)([O-])OC[C@H]1O[C@@H](n2cnc3c(N)ncnc32)[C@H](O)[C@@H]1OP(=O)([O-])[O-]
- an N-acyl-15-methylhexadecasphinganine [N-acyl-15-methylhexadecasphinganine]: CHEBI:70845; formula C18H36NO3R, charge 0; SMILES *C(=O)N[C@@H](CO)[C@H](O)CCCCCCCCCCCC(C)C
- CoA [coenzyme A(4−)]: CHEBI:57287; formula C21H32N7O16P3S, charge -4; SMILES CC(C)(COP(=O)([O-])OP(=O)([O-])OC[C@H]1O[C@@H](n2cnc3c(N)ncnc32)[C@H](O)[C@@H]1OP(=O)([O-])[O-])[C@@H](O)C(=O)NCCC(=O)NCCS
- H(+) [hydron]: CHEBI:15378; formula H, charge 1; SMILES [H+]
Reaction SMILES (left to right): CC(C)CCCCCCCCCCC[C@@H](O)[C@@H]([NH3+])CO.*C(=O)SCCNC(=O)CCNC(=O)[C@H](O)C(C)(C)COP(=O)([O-])OP(=O)([O-])OC[C@H]1O[C@@H](N2C=NC3=C2N=CN=C3N)[C@H](O)[C@@H]1OP(=O)([O-])[O-]>>*C(=O)N[C@@H](CO)[C@H](O)CCCCCCCCCCCC(C)C.CC(C)(COP(=O)([O-])OP(=O)([O-])OC[C@H]1O[C@@H](N2C=NC3=C2N=CN=C3N)[C@H](O)[C@@H]1OP(=O)([O-])[O-])[C@@H](O)C(=O)NCCC(=O)NCCS.[H+]
Status: approved, chemically balanced.

Enzymes curated in Swiss-Prot (3 proteins, 1 organisms):
- Caenorhabditis elegans: hyl-1, Ceramide synthase hyl-1 (G5ED45; physiological direction left-to-right; experimental; PMID:19372430, PMID:38677510); hyl-2, Ceramide synthase hyl-2 (Q7Z139; physiological direction left-to-right; experimental; PMID:19372430); lagr-1, Probable ceramide synthase lagr-1 (Q9XWE9; physiological direction left-to-right; curator inference; PMID:38677510)

Literature: PMID:19372430

These participants make up RHEA:34603: 15-methylhexadecasphinganine + a fatty acyl-CoA = an N-acyl-15-methylhexadecasphinganine + CoA + H(+)
Specific form of: a sphingoid base + a fatty acyl-CoA = an N-acyl-sphingoid base + CoA + H(+) (RHEA:53424)
